Text mining of the figure suggests these Homo sapiens genes: RRAGC, RRAGA, MTOR, LAMTOR1, LAMTOR2, LAMTOR3, SLC3A2, LRP5, GSK3B, SESN2, TSC2, TSC1, FLCN, RHEB, SKP2, RNF152, DEPTOR, TTI1, EIF4E, EIF4B

Caption: Gene and pathway analysis of mTOR signaling pathway. Data obtained from candidate genes in 150 µM formaldehyde treatment group at day 20 (FDR<0.01). A. List of genes involved in TOR signaling pathway. B. Annotations of all listed genes. C. Clustering analysis showing the interactions between top resistant genes. D. Kegg pathway showing the involvement of corresponding genes in the mTOR signaling pathway.
Paper: Applying Genome-wide CRISPR to Identify Known and Novel Genes and Pathways that Modulate Formaldehyde Toxicity. Yun Zhao, et al. Chemosphere. ;269:128701-128701. PMC7904579, F7
Pathway figure: Applying Genome-wide CRISPR to Identify Known and Novel Genes and Pathways that Modulate Formaldehyde Toxicity
